Candidate Homo sapiens genes, from OCR of the figure and alias matching: LDHA, KDM1A, GLS, FAS

Caption: Metabolism controls epigenetic enzymes in BC. Ac CoA: acetyl coenzyme A; ADP: adenosine diphosphate; α-KG: alpha-ketoglutarate; ATP: adenosine triphosphate; DNMTs: DNA methyltransferases; FADH2: flavin adenine dinucleotide; GLS: glutaminase; GLUT: glucose transporter; HADAC: histone deacetylase; HATs: histone acetyltransferases; 2-HG: 2-hydroxyglutarate; HIF-1α: hypoxia-inducible factor subunit alpha; HMTs: histone methyltransferases; HK: hexokinase; JHDMs: JmjC-domain-containing histone demethylases; KDMs: lysine demethylases; LDHA: lactate dehydrogenase A; Met: methionine; NADH: nicotinamide adenine dinucleotide; N5-MTHF: 5-methyltetrahydrofolate; OXPHOX: oxidative phosphorylation; 3-PG: 3-phosphoglycerate; PGK: phosphoglycerate kinase; PI3K: phosphoinositide 3-kinases; PK: pyruvate kinase; PPP: pentose phosphate pathway; SAM: S-adenosyl methionine; Ser: serine; TCA cycle: tricarboxylic acid cycle; TETs: ten eleven translocation enzymes; THF: tetrahydrofolate.
Paper: Epigenomic and Metabolomic Integration Reveals Dynamic Metabolic Regulation in Bladder Cancer. Alba Loras, et al. Cancers (Basel). 2021 Jun;13(11):2719. PMC8198168, F1
Pathway figure: Epigenomic and Metabolomic Integration Reveals Dynamic Metabolic Regulation in Bladder Cancer
